Pathway figure: Bilobalide Suppresses Adipogenesis in 3T3-L1 Adipocytes via the AMPK Signaling Pathway.
Paper: Bilobalide Suppresses Adipogenesis in 3T3-L1 Adipocytes via the AMPK Signaling Pathway. Su Bu, et al. Molecules. 2019 Oct;24(19):3503. PMC6804195, Figure 8
Candidate Mus musculus genes, from OCR of the figure and alias matching: Cebpa, Cpt1a, fa, ac

Caption: Schematic diagram showing the molecular mechanism of BB decreases lipid accumulation and inhibits obesity by down-regulating multiple transcription factors, inhibiting the synthesis of lipid accumulation proteins, and promoting the expression of lipid-degrading proteins in 3T3-L1 cells.
